Pathway figure: Network analysis for the RS fraction proteins with increased secretion upon intracellular LPS stimulation
Paper: Global Characterization of Protein Secretion from Human Macrophages Following Non-canonical Caspase-4/5 Inflammasome Activation. Martina B. Lorey, et al. Mol Cell Proteomics. 2017 Apr;16(4 Suppl 1):S187-S199. PMC5393394, F5
Candidate Homo sapiens genes, from OCR of the figure and alias matching: ECM1, IGKC, SERPINC1, B2M, FCGR3A, CD14, HLA-DRB1, BAX, FABP4, PRDX6, GSTP1, GMFB

Caption: Network analysis for the RS fraction proteins with increased secretion upon intracellular LPS stimulation. The main Ingenuity Pathway Analysis network from proteins with at least 2-fold increased secretion in at least 2 out of 3 experiments upon non-canonical inflammasome activation in the RS fraction is “Hematological disease, Dermatological diseases and conditions, Immunological disease.” This network has score 39 and 16 focus molecules. The network has been overlaid with main “Diseases and Functions” found in IPA analysis, and the proteins highlighted with orange belong to “Inflammatory response,” “Immunological disease,” and “Inflammatory disease.”
